Causal activity model. Organism: Danio rerio.

1. activity of arfgef1 [PMID 39021799]
   is causally upstream of or within neurotransmitter transport [PMID 39021799]

Gene products: arfgef1

Model: Epileptic behavior regulatied by arfgef1 Drer